# Alcoholic Intoxication, Chronic
Organism: Homo sapiens
Source: DisGeNet, disease

Members (284):
1. ABO, ACE, ADCY5, ADCY7, ADH1A, ADH1B, ADH1C, ADH4, ADH5, ADH6, ADH7, ADRA2A, AGO1, AGO2, AKR1A1, AKR1C3, AKR1C4, ALDH1A1, ALDH2, ALDH3B2, ALK, ANAPC1, ANKK1, ANKRD7, APOE, AR, ARC, ARSA, ASTN1, BAG3, BDNF, BHMT, C1D, CALCA, CAMK2A, CAMK4, CARS1, CARTPT, CAT, CCK, CCKAR, CDH10, CDH11, CDH12, CDH13, CDH15, CDH18, CDH5, CDH8, CDH9
2. CDK20, CFTR, CHRM2, CHRNA3, CHRNA4, CHRNA5, CHRNB3, CHRNB4, CLOCK, CNR1, CNR2, CNTN4, CNTN6, CNTNAP2, COMT, CREB1, CRH, CRHBP, CRHR1, CTNNA2, CXCL8, CYP2A13, CYP2B6, CYP2E1, CYTL1, DBH, DKK2, DPYSL2, DRD1, DRD2, DRD3, DRD4, DSCAML1, DTNBP1, DUSP8, ECHS1, EGF, EGFR, EP300, EPHA8, EPHX1, FABP2, FKBP5, FOLR1, FSHB, FTO, FYN, GABBR1, GABRA1, GABRA2
3. GABRA5, GABRA6, GABRB1, GABRB2, GABRB3, GABRG1, GABRG2, GABRG3, GABRR1, GABRR2, GAD1, GAD2, GAL, GALR1, GALR2, GALR3, GAP43, GAPDH, GATA4, GEMIN4, GFAP, GGH, GGT1, GH1, GHSR, GLI2, GLUL, GNB3, GOLM2, GPHN, GRIK1, GRIK3, GRIN1, GRIN2A, GRIN2B, GRM1, GRM2, GRM3, GRM7, GRM8, GSTM1, HAMP, HDAC2, HERPUD1, HLA-DRA, HMGB1, HNMT, HOMER1, HTR1A, HTR1B
4. HTR2A, HTR2C, HTR3A, HTR3B, HTR7, IL10, IL17A, IL1A, IL1B, IL1R1, IL1RN, IL6, IPO11, KANK1, KCNJ6, KIAA0040, KLF11, KPNA3, LEP, LHB, LILRA1, LINC02694, LRP8, MAOA, MAOB, MBP, MGLL, MMP2, MMP9, MOBP, MOG, MPDZ, MTHFR, NAP1L4, NAT1, NCAM1, NEUROD2, NFKB1, NKAIN1, NKAIN2, NLGN4X, NMUR2, NPS, NPSR1, NPY, NPY2R, NPY5R, NQO2, NR4A2, NRDC
5. NRXN3, NTRK2, NTS, NTSR1, OPRD1, OPRK1, OPRL1, OPRM1, OSBPL5, OXT, PCDH10, PCDH12, PDE10A, PDE4B, PDYN, PENK, PER3, PHF3, PHLDA2, PIK3R1, PKNOX2, POMC, PPP1R1B, PTK2B, PTP4A1, RACK1, RASGRF2, RCBTB1, REN, RFC1, RFX4, RGS4, SAT1, SDHAF3, SEMA5A, SERINC2, SGCE, SGIP1, SHBG, SIGMAR1, SLC17A5, SLC18A2, SLC1A2, SLC29A1, SLC46A1, SLC67A1, SLC6A1, SLC6A2, SLC6A3, SLC6A4
6. SLC6A5, SLC6A9, SLCO3A1, SNCA, SNRNP70, SPG21, SRD5A1, SRD5A2, ST18, STON2, TAC1, TACR1, TACR3, TAGLN3, TAS2R16, TAS2R38, TBX19, TESK2, TF, TFAP2B, TH, THEMIS, THSD7B, TIPARP, TKT, TP53, TPH1, TRH, TTC12, UBAP2, VWF, XRCC5, ZCCHC14, ZNF699